Pathway figure: Common regulatory pathway of COVID-19 and multiple inflammatory diseases and the molecular mechanism of cepharanthine in the treatment of COVID-19
Paper: The common regulatory pathway of COVID-19 and multiple inflammatory diseases and the molecular mechanism of cepharanthine in the treatment of COVID-19. Ping Jiang, et al. Front Pharmacol. 2022;13:960267. PMC9354910, F1

Caption: Workflow diagram of the NP.
